Gabra5 (MGI:MGI:95617)
Organism: Mus musculus
Type: Gene Ontology causal activity model

Annotated activities:
- Gabra5 acts causally upstream of or within associative learning [PMID 12084936]
- Gabra5 acts causally upstream of or within behavioral fear response [PMID 12084936]
Other statements:
- Gabra5 (located in cell body) [PMID 9682826]
- Gabra5 (located in dendrite) [PMID 9682826]